PPP1R10 (Homo sapiens): relations recorded in HumanCyc
Pathway Commons derived these pairs by rule from the database's reactions. Any PMIDs belong to those reactions, and may not test the pair.

PPP1R10 catalyses a step that precedes the step catalysed by GALNT1 [PMID 7592619, 8690719]; GALNT10; GALNT11; GALNT12; GALNT13; GALNT14; GALNT15; GALNT16; GALNT17; GALNT18; GALNT2; GALNT3; GALNT4; GALNT5; GALNT6; GALNT7; GALNT8; GALNT9; GALNTL6; OGT [PMID 2137449]; SELENOO [PMID 30270044].